MNXR191163: phthiocol oxygenase

Reaction: 2 superoxide (MNXM1107906) + Phthiocol (oxidized) (MNXM91274) = Phthiocol (reduced) (MNXM5900) + 2 O2 (MNXM735438)
Not balanced or not checked.
Compounds:
- superoxide (MNXM1107906; chebi:18421), O2, charge -1, SMILES [O][O-]
- Phthiocol (oxidized) (MNXM91274; biggM:phthcl)
- Phthiocol (reduced) (MNXM5900; biggM:phthclh2)
- O2 (MNXM735438; chebi:15379), O2, charge 0, SMILES O=O

The same reaction in each source database:
- BiGG PHTO: 2 H+ + 2 Superoxide anion + Phthiocol (oxidized) = 2 O2 O2 + Phthiocol (reduced)
- ModelSEED rxn10843 (phthiocol oxygenase; PHTO): 2 O2 + phthiocol (reduced) = 3 H+ + 2 O2- + phthiocol (oxidized)
